The immunomodulatory activity of Ligilactobacillus salivarius TUCO-L2 isolated from llama (Lama glama) milk in porcine intestinal epithelial (PIE) cells
Functional and Genomic Characterization of Ligilactobacillus salivarius TUCO-L2 Isolated From Lama glama Milk: A Promising Immunobiotic Strain to Combat Infections. Sandra Quilodrán-Vega, et al. Front Microbiol. 2020;11:608752. PMC7752859, Figure 15

Proposed mechanism of the immunomodulatory activity of Ligilactobacillus salivarius TUCO-L2 isolated from llama (Lama glama) milk in porcine intestinal epithelial (PIE) cells. PIE cells were stimulated with the TUCO-L2 strain and then challenged with pathogen-associated molecular patterns (PAMPs) from enterotoxigenic Escherichia coli to induce the activation of Toll-like receptor (TLR)-4 resulting in differential expression of inflammatory cytokines and chemokines compared to that in ETEC PAMPs-challenged control cells. The immunomodulatory effect of L. salivarius TUCO-L2 is mediated by the modulation of the negative regulators of the TLR signaling pathway.

Automatic matches of the figure's words to Homo sapiens gene names (unchecked): CD14, TLR4, MYD88, SIGIRR, IRAK4, TOLLIP, IRAK1, IRAK2, TRAF6, JUN, FOS, IL1B, CCL8, CXCL9, CXCL5, CXCL10, CXCL8, CXCL11
